Pimelic Acids
Bos taurus, Comparative Toxicogenomics Database, MeSH D010867

Effects on cell and tissue processes:
- [Pimelic Acids analog results in increased peptidyl-lysine modification] results in increased abundance of [ALB protein binds to Pimelic Acids analog] (PMID 27618287)
